SARS-CoV-2 targets PDZ proteins in cell-cell junction

Organism: Homo sapiens
Source: Reactome R-HSA-9705677

PSD95/Dlg1/ZO-1 (PDZ) domains are protein-protein recognition sequences, consisting of 80–90 amino acids that bind to a PDZ-binding motif (PBM), usually located at the end of the carboxy-terminus of a target protein (Hung AY & Sheng M 2002; Gerek ZN et al. 2009; Munz M et al. 2012). Proteins containing PDZ domains are typically found in the cell cytoplasm or in association with the plasma membrane and play a role in a variety of cellular processes such as cell-cell junctions, cellular polarity, and signal transduction pathways. The multidomain structure of PDZ-containing proteins enables them to interact with multiple binding partners simultaneously, thereby assembling larger protein complexes (Harris BZ & Lim WA 2001). Viruses also encode PBM-containing proteins that bind to cellular PDZ proteins. Viral PBMs target cellular PDZ-containing proteins involved in tight junction formation, cell polarity establishment, and apoptosis (Javier RT & Rice AP 2011).
PMID: 23133356, 11591811, 21775458, 20861307, 11741967, 19585657

Parent pathway: SARS-CoV-2-host interactions

Steps (the source gives no order; links and order are inferred where one step's product is used by another):

Step 1. SARS-CoV-2 E pentamer binds TJP1
Ub-3xPalmC-E pentamer [endoplasmic reticulum-Golgi intermediate compartment membrane] + TJP1 [cytosol] => TJP1:E pentamer [endoplasmic reticulum-Golgi intermediate compartment membrane]
Tight junction protein ZO-1 (TJP1, also known as zonula occludens-1) acts a scaffolding protein that regulates the formation of tight junction complexes. TJP1 scaffolding function is crucial for the establishment and maintenance of epithelial polarity and barrier formation in mammals. TJP1 has three PSD-95/Dlg/ZO-1 (PDZ) domains that promote multiple protein-protein interactions. A functional PDZ domain-binding motif has been identified at the carboxy-terminus end of SARS-CoV-2 E (Caillet-Saguy C et al. 2021; Chai J et al. 2021; Shepley-McTaggart A et al. 2021). NMR spectroscopy identified the pentameric structure of transmembrane domain of SARS‐CoV‐2 E protein in lipid bilayers (Mandala VS et al. 2020). Glutathione S-transferase (GST)-fusion protein technique and homogeneous time resolve fluorescence showed that the SARS-CoV-2 E protein interacts with PDZ domain # 2 of TJP1 (Shepley-McTaggart A et al. 2021). A high‐throughput approach of affinity‐profiling against the full human PDZome identified TJP1 and other human PDZ-containing proteins as interactors of SARS-CoV-2 E (Caillet-Saguy C et al. 2021). Further, SARS-CoV-2 infection was found to distort the TJP1 expression causing barrier dysfunction in vitro-cultured polarized human airway epithelium (Hao S et al. 2020). TJP1 knockdown by siRNA transfection in human lung A549 cells slightly increased SARS‐CoV‐2 replication (Caillet-Saguy C et al. 2021). These findings suggest that SARS-CoV-2 infection targets PDZ-containing TJP1 that is recognized by the viral E protein.
This Reactome event describes interaction between human TJP1 and SARS-CoV-2 E at the ER-Golgi intermediate compartment (ERGIC) where E localizes for viral assembly and budding. However, additional studies are needed to verify this interaction at ERGIC in vivo experiments.
Where:
  Ub-3xPalmC-E pentamer = complex of 5 Ub-3xPalmC-E
  Ub-3xPalmC-E: with palmitoylated-L-cysteine at 40, palmitoylated-L-cysteine at 43, palmitoylated-L-cysteine at 44, ubiquitinylated lysine at 63
  TJP1:E pentamer = complex of Ub-3xPalmC-E pentamer, TJP1
PMID: 34103506, 33158999, 34106957, 33177698, 33864728
Follows, from another pathway: E pentamer is transported to the Golgi (in Maturation of protein E)
Next: step 2

Step 2. Association of Cx43 with TJP1
Connexin 43 connexon in Golgi transport vesicle [Golgi-associated vesicle membrane] + TJP1 [cytosol] => Cx43:TJP1 [Golgi-associated vesicle membrane]
Inhibited by: TJP1:E pentamer [endoplasmic reticulum-Golgi intermediate compartment membrane] (active unit: Ub-3xPalmC-E pentamer)
Connexin-interacting proteins appear to function in regulating gap junction formation and communication. TJP1 (ZO-1) has been shown to alter the membrane localization of Cx43 and plays a role in regulating Cx43-mediated gap junctional communication in osteoblastic cells (Laing et al. 2005). TJP1 (ZO-1) may function in the delivery of Cx43 from a lipid raft domain to gap junctional plaques, which may be an important regulatory step in gap junction formation.
SARS-CoV-2 infection targets PDZ-containing TJP1 that is recognized by the viral E protein causing barrier dysfunction (Shepley-McTaggart A et al. 2021).
Where:
  Connexin 43 connexon in Golgi transport vesicle = complex of 6 GJA1
  Cx43:TJP1 = complex of Connexin 43 connexon in Golgi transport vesicle, TJP1
PMID: 34106957, 15855237
Leads on, in another pathway, to: c-src associates with Cx43 in gap junctions (in Regulation of gap junction activity)

Step 3. MPP5 binds SARS-CoV-2 E pentamer
Ub-3xPalmC-E pentamer + MPP5 (PALS1) => MMP5:SARS-CoV-2 E protein
Compartment: endoplasmic reticulum-Golgi intermediate compartment membrane
This SARS-CoV-2 event was manually inferred from the interaction of homologous SARS-CoV-1 E protein with human MAGUK p55 subfamily member 5 (MPP5, also known as PALS1).
MPP5 (PALS1), a tight junction-associated protein, is a member of the CRUMBS3:MPP5:PATJ polarity complex, which is crucial for the establishment and maintenance of epithelial polarity in mammals. MPP5 has multiple protein-protein interaction domains including a PSD-95/Dlg/ZO-1 (PDZ) domain. A functional PDZ domain-binding motif has been identified at the carboxy-terminus end of SARS-CoV-1 E (Teoh KT et al. 2010; Jimenez-Guardeño JM et al. 2014) and SARS-CoV-2 E (Caillet-Saguy C et al. 2021; Chai J et al. 2021; Shepley-McTaggart A et al. 2021). SARS-CoV-2 E and SARS-CoV-1 E are abundantly expressed inside the infected cell and actively involved in the pathogenic viral mechanisms (Venkatagopalan P et al. 2015; Wong NA & Saier MH Jr 2021). The viral E localizes to the endoplasmic reticulum-Golgi intermediate compartment (ERGIC) for viral assembly and budding. NMR spectroscopy identified the pentameric structure of transmembrane domain of SARS‐CoV‐2 E protein in lipid bilayers (Mandala VS et al. 2020). Infection with recombinant SARS-CoV-1 lacking an E protein PDZ domain-binding motif was attenuated in mice, which was accompanied by a decreased expression of inflammatory cytokines during infection, and a substantial increase of survival (Jimenez-Guardeño JM et al. 2014). SARS-CoV-1 E was found to interfere with host PDZ‐dependent interactions of MPP5 affecting cellular mechanisms thus favoring viral replication (Teoh KT et al. 2010). Coimmunoprecipitation and pull-down assays showed that the viral E protein interacted with MPP5 in human embryonic kidney 293T (HEK293T) and African green monkey kidney Vero E6 cells (Teoh KT et al. 2010). The last four carboxy-terminal amino acids (DLLV) of E interacted with the PDZ domain of MPP5 (Teoh KT et al. 2010). Immunofluorescence assay showed that MPP5 was mainly localized at cell-cell junctions in monolayers of non infected Vero E6 cells, while the binding of SARS-CoV-1 E to MPP5 (PALS1) redistributed MPP5 from the tight junctions of the lung epithelium to the ER-Golgi intermediate compartment (ERGIC) where E assembles in SARS-CoV-1-infected Vero E6 cells (Teoh KT et al. 2010). Ectopic expression of E in madin-darby canine kidney II (MDCKII) epithelial cells significantly altered cyst morphogenesis and, furthermore, delayed formation of tight junctions, affected polarity, and modifies the subcellular distribution of MPP5, in a PDZ-binding motif-dependent manner (Teoh KT et al. 2010). Altogether, these findings suggest that SARS-CoV-1 E interacts with MPP5 (PALS1) and most likely retains MPP5 at the virus assembly site in mammalian cells. However, the relevance of this interaction during virus infection and its impact on virulence in vivo was not tested.
A sequence comparison of the E proteins of the pathogenic human CoVs, SARS-CoV-1, MERS-CoV, and SARS-CoV-2, demonstrated a very high sequence similarity between SARS-CoV-1 E and SARS-CoV-2 E (Grifoni A et al. 2020; Schoeman D & Fielding BC 2020; Hassan SS et al. 2020). This similarity is not shared with the MERS-CoV E protein (Schoeman D & Fielding BC 2020). In silico structural modelling and analyses of E proteins suggested a strengthened binding of SARS-CoV-2 E protein with MPP5 (De Maio F et al. 2020). Equilibrium and kinetic binding experiments of peptides mimicking the E protein of SARS-CoV-1 and SARS-CoV-2 to the PDZ domain of MPP5 further support the hypothesis that the increased virulence of SARS-CoV-2 compared to SARS-CoV-1 may rely on the increased affinity of its E protein for MPP5 (Toto A et al. 2020). However, these binding affinity measurements (Toto A et al. 2020) differ from the findings that the C-terminal PDZ binding motifs of SARS-CoV-1 and SARS-CoV-2 E proteins bind the MPP5 PDZ domain with comparable affinities (Javorsky A et al. 2021). Further, structural studies of the SARS-CoV-2 E:MPP5 complex revealed that the C-terminal DLLV motif of E recognizes a pocket formed by hydrophobic residues from the PDZ and SH3 domains of MPP5 (PALS1) (Chai J et al. 2021; Javorsky A et al. 2021). Similar structural data were reported for the SARS-CoV-1 E protein (Javorsky A et al. 2021).
This Reactome event shows interaction between SARS-CoV-2 E pentamer and human MPP5.
Where:
  MMP5:SARS-CoV-2 E protein = complex of Ub-3xPalmC-E pentamer, MPP5 (PALS1)
PMID: 32891874, 33013759, 32927009, 25122212, 33177698, 20861307, 25726972, 32822073, 34103506, 34117354, 32183941, 33525632, 34106957, 33864728
Follows, from another pathway: E pentamer is transported to the Golgi (in Maturation of protein E)
Next: step 4

Step 4. Crumbs forms a ternary complex with Pals1 and PATJ at tight junctions
CRB3 + PATJ + MPP5 (PALS1) => CRB3:PALS1:PATJ complex
Compartment: plasma membrane
Inhibited by: MMP5:SARS-CoV-2 E protein [endoplasmic reticulum-Golgi intermediate compartment membrane] (active unit: Ub-3xPalmC-E pentamer)
The CRB3:PALS1:PATJ complex is the second major cell polarity protein complex at tight junctions (TJs) (Shin et al., 2006). The integral membrane protein CRB3 localizes to the apical domain of epithelial cells and is concentrated at TJs. CRB3 directly associates with PALS1(MPP5) which interacts with PATJ, a protein consisting of 10 PDZ domains. The interaction with CRB3 might recruit the MPP5:PATJ complex to TJs (Lemmers et al., 2002; Roh et al., 2003). Although its precise functions of the individual components have not been established, the complex is required for TJ formation, in part through the stabilization of apical and lateral components of tight junctions (Michel et al., 2005; Shin et al., 2005).
Severe acute respiratory syndrome coronavirus type 1 )SARS-CoV-1) envelope (E) protein was found to interfere with host PDZ‐dependent interactions of MPP5 (PALS1) thus affecting TJ formation (Teoh KT et al. 2010). Similar data were reported for SARS-CoV-2 E ( Toto A et al. 2020; Javorsky A et al. 2021).
Where:
  CRB3:PALS1:PATJ complex = complex of CRB3, PATJ, MPP5 (PALS1)
PMID: 34117354, 16129888, 12771187, 11964389, 20861307, 15738264, 32822073, 16771626

Members (5): CRB3, GJA1, PALS1, PATJ, TJP1
Severe acute respiratory syndrome coronavirus 2 genes: E